Relations of Homo sapiens GGTA1 in Comparative Toxicogenomics Database, through Pathway Commons
Pathway Commons computed the links between genes from records about chemicals. Many just mean that two genes share a chemical or a treatment in the cited papers.

GGTA1 has its expression controlled by NOG [PMID 27188386].
GGTA1 is affected by 17beta-estradiol [PMID 20660070]; 2,2',4,4',5,5'-hexachlorobiphenyl [PMID 23146750]; 2,2',4,4'-Tetrabromodiphenyl ether [PMID 23146750]; 3,3',4,4',5-pentachlorobiphenyl [PMID 23146750]; 4,4'-sulfonyldiphenol [PMID 30616060]; aflatoxin B1 [PMID 30157460]; benzo[a]pyrene [PMID 20064835]; dorsomorphin [PMID 27188386]; mifepristone [PMID 22414680]; polychlorobiphenyl [PMID 21334430]; progesterone [PMID 20660070]; valproic acid [PMID 24383497, 26272509, 27188386, 29154799].